Organisms with evidence: Homo sapiens, Datura stramonium, Saccharomyces cerevisiae, Escherichia coli str. K-12 substr. MG1655, Capsicum annuum, Solanum lycopersicum, Pseudomonas aeruginosa, Arabidopsis thaliana
Source: MetaCyc
The source copy stores no step order; order and directions below are inferred from shared metabolites.

Reaction steps:
1. L-ornithine + H+ => putrescine + CO2 (EC 4.1.1.17)
   enzyme: ornithine decarboxylase [Homo sapiens], encoded by ODC1 (P11926); cofactors: pyridoxal 5'-phosphate
   enzyme: ornithine decarboxylase [Datura stramonium], encoded by ODC (P50134)
   enzyme: ornithine decarboxylase [Saccharomyces cerevisiae], encoded by SPE1 (YKL184W)
   enzyme: ornithine decarboxylase [Escherichia coli], encoded by speF (b0693); cofactors: pyridoxal 5'-phosphate; activated by ppGpp, GDP, pppGpp, GTP; located in cytosol
   enzyme: ornithine decarboxylase [Capsicum annuum], encoded by ODC (Q8S3N2)
   enzyme: ornithine decarboxylase [Solanum lycopersicum], encoded by odc (O22616)
   enzyme: ornithine decarboxylase, gene not recorded (protein ornithine decarboxylase subunit); inhibited by difluoromethylornithine (irreversible)
   enzyme: ornithine decarboxylase [Escherichia coli], encoded by speC (b2965); cofactors: pyridoxal 5'-phosphate; activated by GTP; inhibited by L-threonine 3-O-phosphate (noncompetitive), ppGpp, antizyme (noncompetitive), monofluoromethylputrescine, monofluoromethylornithine, putrescine (competitive), O-phospho-L-serine (noncompetitive), spermidine (competitive), O-phospho-L-tyrosine (noncompetitive); located in cytosol
   enzyme: ornithine decarboxylase [Pseudomonas aeruginosa], encoded by speC
2. putrescine + L-glutamate + ATP => H+ + γ-glutamyl-L-putrescine + ADP + phosphate (EC 6.3.1.11)
   enzyme: glutamate-putrescine ligase [Escherichia coli], encoded by puuA (b1297); cofactors: Mg2+; located in cytosol
3. γ-glutamyl-L-putrescine + H2O + oxygen => 4-(γ-L-glutamylamino)butanal + hydrogen peroxide + ammonium (EC 1.4.3.M3)
   enzyme: γ-glutamylputrescine oxidase [Escherichia coli], encoded by puuB (b1301); located in cytosol
4. 4-(γ-L-glutamylamino)butanal + NAD(P)+ + H2O => 4-(γ-L-glutamylamino)butanoate + NAD(P)H + 2 H+ (EC 1.2.1.99)
   enzyme: γ-glutamyl-γ-aminobutyraldehyde dehydrogenase [Escherichia coli], encoded by puuC (b1300); located in cytosol
5. 4-(γ-L-glutamylamino)butanoate + H2O => L-glutamate + 4-aminobutanoate (EC 3.5.1.94)
   enzyme: γ-glutamyl-γ-aminobutyrate hydrolase [Escherichia coli], encoded by puuD (b1298); located in cytosol
6. putrescine + 2-oxoglutarate <=> 4-aminobutanal + L-glutamate (EC 2.6.1.82)
   enzyme: putrescine aminotransferase [Escherichia coli], encoded by patA (b3073); cofactors: pyridoxal 5'-phosphate; located in cytosol
   follows step 1
7. 4-aminobutanal + NAD+ + H2O => 4-aminobutanoate + NADH + 2 H+ (EC 1.2.1.19)
   enzyme: 4-aminobutyraldehyde dehydrogenase [Pseudomonas aeruginosa], encoded by kauB (Q9HTP2)
   enzyme: γ-aminobutyraldehyde dehydrogenase [Escherichia coli], encoded by patD (b1444); located in cytosol
   enzyme: 4-aminobutyraldehyde dehydrogenase [Arabidopsis thaliana], encoded by ALDH10A9 (At3g48170); located in peroxisome
   enzyme: 4-trimethylaminobutyraldehyde dehydrogenase [Homo sapiens], encoded by ALDH9A1 (P49189)
   enzyme: aminobutyraldehyde dehydrogenase [Escherichia coli], encoded by puuC (b1300); located in cytosol
   enzyme: aminobutyraldehyde dehydrogenase, gene not recorded (protein aminobutyraldehyde dehydrogenase subunit)
8. 4-aminobutanal <=> 1-pyrroline + H2O (EC 2.6.1.82; spontaneous)
   follows step 6

Genes (15): ODC1, ODC, SPE1, speF, odc, speC, puuA, puuB, puuC, puuD, patA, kauB, patD, ALDH10A9, ALDH9A1

This is the pathway superpathway of ornithine degradation

Identifier: ORNDEG-PWY
Pathway class: Amide, Amidine, Amine, and Polyamine Degradation
Part of: superpathway of L-arginine and L-ornithine degradation
Sub-pathways: putrescine degradation II; putrescine degradation I
Linked pathways: L-ornithine -> ABC-3A-ENZRXN
Expected taxonomic range: Bacteria
Key reactions: glutamate-putrescine ligase
